Organism: Saccharomyces cerevisiae S288C
Source: CYC2008 curated catalogue

Subunits:
TRP2
TRP3

Method: Co-purification
References: PMID 3881257

Complex: anthranilate synthase complex